12-ethyl-8-propylbacteriochlorophyllide e (cpd31659) in ModelSEED biochemistry

formula C36H37MgN4O5, charge -1, mass 629.009; SMILES CCCC1=C(C=O)C2=Cc3c(C(C)O)c(C)c4[n]3[Mg]35<-[N]2=C1C=c1c(CC)c2c([n]13)=C(CC2=O)C1=[N]->5C(=C4C)[C@@H](C)[C@@H]1CCC(=O)[O-]

MetaCyc CPD-18882

Formed in:
- 12-ethyl-71,71-dihydroxy-8-propylbacteriochlorophyllide c <=> H2O + 12-ethyl-8-propylbacteriochlorophyllide e (rxn42940)
- H2O + 2 S-Adenosyl-L-methionine + 12-ethyl-8-propylbacteriochlorophyllide c <=> 2 L-Methionine + 2 H+ + 2 5'-Deoxyadenosine + 12-ethyl-8-propylbacteriochlorophyllide e (rxn46740)
Consumed in:
- H+ + Farnesyldiphosphate + 12-ethyl-8-propylbacteriochlorophyllide e <=> PPi + 12-ethyl-8-propylbacteriochlorophyll e (rxn42655)